A drug

## Properties
* Formula: C18H40O4P2
* Exact mass: 382.2402
* Mol weight: 382.45

## Efficacy
* Diagnostic (ventricular function determination)

The drug described above: Tetrofosmin (JAN/USAN/INN)
KEGG drug D06094

## Cross-references
* CAS: 127502-06-1
* PubChem: 47207752
* LigandBox: D06094
* NIKKAJI: J506.542I
